Pathway: coenzyme A biosynthesis
Organism: Methanosphaerula palustris (strain ATCC BAA-1556 / DSM 19958 / E1-9c)

Class: Cofactor biosynthesis

Member: GTP-dependent dephospho-CoA kinase, gene Mpal_0601, UniProt B8GFC4, EC 2.7.1.237
  3'-dephospho-CoA + GTP = GDP + CoA + H(+) [RHEA:61156]
  Function: Catalyzes the GTP-dependent phosphorylation of the 3'-hydroxyl group of dephosphocoenzyme A to form coenzyme A (CoA).
  Evidence for the pathway: by sequence model
Member: Probable L-tyrosine/L-aspartate decarboxylase, gene mfnA (Mpal_2080), UniProt B8GDM7, EC 4.1.1.11, 4.1.1.25
  L-tyrosine + H(+) = tyramine + CO2 [RHEA:14345]
  L-aspartate + H(+) = beta-alanine + CO2 [RHEA:19497]
  Cofactors: pyridoxal 5'-phosphate
  Evidence for the pathway: by sequence model
